2,4-Dichlorophenoxyacetic Acid
Mya arenaria, Comparative Toxicogenomics Database, MeSH D015084

Interactions in context:
- [2,4-Dichlorophenoxyacetic Acid co-treated with mecoprop co-treated with Dicamba] results in decreased activity of ACHE protein (PMID 20853449)
- [2,4-Dichlorophenoxyacetic Acid co-treated with mecoprop co-treated with Dicamba] results in increased activity of CAD protein (PMID 20853449)
- [2,4-Dichlorophenoxyacetic Acid co-treated with mecoprop co-treated with Dicamba] results in decreased activity of CAT protein (PMID 20853449)

Effects on cell and tissue processes:
- [2,4-Dichlorophenoxyacetic Acid co-treated with mecoprop co-treated with Dicamba] results in increased cytochrome-c oxidase activity, in Tissues (PMID 20853449)
- [2,4-Dichlorophenoxyacetic Acid co-treated with mecoprop co-treated with Dicamba] results in decreased hemocyte proliferation, in Tissues (PMID 20853449)
- [2,4-Dichlorophenoxyacetic Acid co-treated with mecoprop co-treated with Dicamba] results in decreased phagocytosis, in Tissues (PMID 20853449)
- [2,4-Dichlorophenoxyacetic Acid co-treated with mecoprop co-treated with Dicamba] results in decreased superoxide dismutase activity, in Tissues (PMID 20853449)
